An enzyme

Reaction
  3',5'-cyclic AMP + H2O = 3',5'-cyclic IMP + NH3

Reactions in KEGG
  3',5'-Cyclic AMP + H2O <=> 3',5'-Cyclic IMP + Ammonia (R11619)

Substrates
  3',5'-cyclic AMP; H2O

Products
  3',5'-cyclic IMP; NH3

Name of this enzyme: cAMP deaminase
EC 3.5.4.46
Class: Hydrolases > Acting on carbon-nitrogen bonds, other than peptide bonds > In cyclic amidines
Systematic name: 3',5'-cyclic AMP aminohydrolase
Also called: cyclic adenylate deaminase; CadD

Comment
  Requires Zn2+. The enzyme, isolated from the bacterium Leptospira interrogans, is specific for cAMP.

Orthologs
  cAMP deaminase (cadD, K21589)

History
  EC 3.5.4.46 created 2017

References
  Goble AM et al. Discovery of a cAMP deaminase that quenches cyclic AMP-dependent regulation. ACS Chem Biol 8:2622-9 (2013) PMID:24074367
